Pathway figure: Ban-Xia-Xie-Xin-Tang on TNF signaling pathway
Paper: A Network Pharmacology Approach to Uncover the Molecular Mechanisms of Herbal Formula Ban-Xia-Xie-Xin-Tang. Ming Yang, et al. Evid Based Complement Alternat Med. 2018;2018:4050714. PMC6206573, Figure 8
Automatic matches of the figure's words to Homo sapiens gene names (unchecked): FADD, CASP3, ITCH, MAFK, REL, TRAF1, LIF, TRADD, JUNB, MRPL4, NOD2, TRAF2, TRAF3, AIP, CASP10, MAG, ECH1, DR1

Caption: Regulations of BXXXT on TNF signaling pathway. Red boxes represent BXXXT targets.
